Regulated operon: gltX-cysES-yazC-yacOP
Species: Bacillus subtilis 168
Database: DBTBS 4.1

Genes; Synonyms; Direction; Genome position; function, COG ID and conserved groups, where given
gltX; +; 111047..112498; COG0008J; gltX-BAC gltX-STA gltX-STR
cysE; cysA; +; 112800..113453; COG1045E; cysE-BAC-1 cysE-BAC-2 cysE-STA
cysS; snpA; +; 113450..114850; COG0215J
yazC; +; 114851..115282
yacO; +; 115266..116015
yacP; +; 116025..116537; COG3688R
Operon evidence: Primer extension analysis of cysS; Northern blotting; S1 nuclease mapping
Reference: Gagnon Y, et al. (1994), Pelchat M & Lapointe J (1999), BSORF
Comments: Northern blotting of gltX shows a 1.7 kb transcript. The gltX-cysES-yazC-yacOP transcript is rapidly processed to generate a gltX and a cysES-yazC-yacOP mRNA molecule. RNA cleavage occurs between the last C of the stem-loop and the first T of the T-stretch of the terminator downstream of gltX. Transcriptional readthrough is expected to occur at this stem-loop if uncharged cysteine tRNA binds to the T-box motif in the nascent mRNA transcript. The tRNA anticodon binds to the UGC codon in the sequence AAGUGCGCC in the cysE leader mRNA. Northern blotting results in BSORF show a gltX, a gltX-cysES-yazC-yacOP, and a cysES-yazC-yacOP transcript.
Binding factor
Regulation; Location; Absolute position; Binding seq.(cis-element); Experimental evidence
SigA; Promoter; -52:+11; 110951..111013; GGCTAACTTGTTTTGATGCCGGGTCTATTTGGTGGTAGAATAGATTCATACATTTTTGCCTGA
Gagnon Y, et al. (1994): S1
TrnD-Cys; Positive; ND; 112689..112721; CTTTTCAAACAGAGTGGAACCGCGCGGTTAAAG
Gagnon Y, et al. (1994): HM NB OV RG
Terminator sequence; Absolute position; Position from stop codon; Free energy [kcal/mol]
Downstream of
TTAAAGCGTCTCTGTCATGTTTACATGCAGAGACGCTTTTTTTATTGGGTA >>>>>>>>>>>>>> <<<<<<<<<<<<<
gltX
